Pathway figure: Main pathways involved in the development of insulin resistance
Paper: Molecular Aspects in the Development of Type 2 Diabetes and Possible Preventive and Complementary Therapies. Laura Simon-Szabó, et al. Int J Mol Sci. 2024 Aug;25(16). PMC11354764, F2
Candidate Homo sapiens genes, from OCR of the figure and alias matching: PTEN, GRB2, IRS1, MYD88, GRB14, TSC2, RHEB, JUN

Caption: Main pathways involved in the development of insulin resistance. Intrinsic ((A)—ER stress) and extrinsic ((B)—tumor necrosis factor α (TNFα) receptor agonists) factors as well as inhibitory proteins involved in the progression of IR, among others, e.g., oxidative stress. Arrow: activation, Truncated arrow: inhibition. See further explanation in text
